Organism: Salmonella arizonae (strain ATCC BAA-731 / CDC346-86 / RSK2980)

Member: Undecaprenyl phosphate-alpha-4-amino-4-deoxy-L-arabinose arabinosyl transferase, gene arnT (SARI_00599), UniProt A9MJC5, EC 2.4.2.43
  4-amino-4-deoxy-alpha-L-arabinopyranosyl di-trans,octa-cis-undecaprenyl phosphate + lipid IVA = lipid IIA + di-trans,octa-cis-undecaprenyl phosphate.
  Location: Cell inner membrane; Multi-pass membrane protein
  Function: Catalyzes the transfer of the L-Ara4N moiety of the glycolipid undecaprenyl phosphate-alpha-L-Ara4N to lipid A. The modified arabinose is attached to lipid A and is required for resistance to polymyxin and cationic antimicrobial peptides.
  Evidence for the pathway: by sequence model

Pathway: 4-amino-4-deoxy-beta-L-arabinose-lipid A biosynthesis (lipopolysaccharide metabolism) in Salmonella arizonae (strain ATCC BAA-731 / CDC346-86 / RSK2980).
